Pathway figure: O6-Methylguanine DNA lesions induce an intra-S-phase arrest from which cells exit into apoptosis governed by early and late multi-pathway signaling network activation
Paper: O6-Methylguanine DNA lesions induce an intra-S-phase arrest from which cells exit into apoptosis governed by early and late multi-pathway signaling network activation. Ericka M. Noonan, et al. Integr Biol (Camb). ;4(10):1237-1255. PMC3574819, Figure 10
Possible Homo sapiens genes, matched automatically to the figure's text: ATM, ATR, H2AX

Caption: O6MeG lesions are converted to O6MeG/T mispairs in the first replication cycle. Subsequently, members of the MMR pathway, MutSα and MutLα, bind to the O6MeG /T mismatch leading to direct activation of various DDR network proteins and, consequently, the activation of a transient cell cycle arrest in the first cell cycle. In parallel, single-strand DNA (ssDNA) gaps arise due to futile repair attempts by the MMR pathway. The formation of these ssDNA gaps is an additional source of (indirect) signal activation in the first cell cycle. These gaps persist into the second cell cycle where they are encountered by replication forks in the second S-phase. Ultimately, this gives rise to stalled replication forks, fork collapse, and DSB formation. Such events in turn trigger activation of a second wave of DNA damage signaling. At this time we observe an intra-S-phase arrest. Under low dose conditions, cells are able to repair/tolerate the damage and proceed successfully through the cell cycle. Under high dose conditions, damage ultimately leads to apoptotic cell death out of the second S-phase. Proteins that are regulated in the early- and late-phase are indicated accordingly. While the majority of proteins are regulated in both the first and second cell cycle following MNNG damage, CHK2 and JNK kinase activation occur only after cells proceed into their second cell cycle post treatment. The regulation of ATR is not monitored directly and therefore appears in parentheses.
